graphene oxide
Lepomis macrochirus, Comparative Toxicogenomics Database, MeSH C000628730

Graphene oxide results in increased activity of protein:
- CAT (PMID 29171043)

Effects on cell and tissue processes:
- graphene oxide results in decreased cellular metabolic process, in Blood Vessels, Cell Line (PMID 29171043)
- graphene oxide results in increased cellular response to DNA damage stimulus, in Blood Vessels, Cell Line (PMID 29171043)
- [graphene oxide results in increased cellular response to DNA damage stimulus] which results in increased abundance of 8-Hydroxy-2'-Deoxyguanosine, in Blood Vessels, Cell Line (PMID 29171043)
- graphene oxide results in decreased glutathione biosynthetic process, in Blood Vessels, Cell Line (PMID 29171043)
- [graphene oxide results in decreased glutathione biosynthetic process] which results in decreased abundance of Glutathione, in Blood Vessels, Cell Line (PMID 29171043)
- graphene oxide results in increased lipid catabolic process, in Blood Vessels, Cell Line (PMID 29171043)
- graphene oxide results in increased reactive oxygen species biosynthetic process, in Blood Vessels, Cell Line (PMID 29171043)
- graphene oxide results in increased superoxide dismutase activity, in Blood Vessels, Cell Line (PMID 29171043)
